# yutH to thrB operon

Organism: Bacillus subtilis 168
Source: SubtiWiki

Genes in order:
1. yutH (BSU_32270): spore coat protein
2. hom (BSU_32260): homoserine dehydrogenase (NADPH)
3. thrC (BSU_32250): threonine synthase
4. thrB (BSU_32240): homoserine kinase
